LHX5: pathway-derived functional interactions
Reactome functional interaction network. Organism: Homo sapiens.

LHX5 is acted on by [expression control] CTBP2, TCF12.